Text mining of the figure suggests these Homo sapiens genes: IL6, PEE1, EFS, CD14, TAB2, 100187907, PRY, CD40, CDA, TNF, TIRAP, IRAK4, PTER, TAL1

Caption: Comparison of the DC-ATLAS Toll Like Receptor (TLR) 3 pathway with other pathway databases. (A) Representation of the KEGG Toll-like receptor (TLR) pathway. The TLR3 signal is highlighted in red. (B) Representation of the KEGG TLR3 pathway, displaying only the reactions proven in human DCs. The curation led to the validation of about 50% of the genes previously belonging to public TLR3 signaling.
Paper: DC-ATLAS: a systems biology resource to dissect receptor specific signal transduction in dendritic cells. Duccio Cavalieri, et al. Immunome Res. 2010;6:10-10. PMC3000836, F1
Pathway figure: Comparison of the DC-ATLAS Toll Like Receptor (TLR) 3 pathway with other pathway databases
